Target: NBPF11
Organism: Homo sapiens
Identifier: Q86T75
Protein name: NBPF family member NBPF11

Regulation collected from pathway and interaction resources:
- E2F4 (Transcription factor E2F4) regulates transcription of NBPF11 [HTRIdb; PMID 17531812]
- FOXP3 (Forkhead box protein P3) regulates transcription of NBPF11 [HTRIdb; PMID 20554955]

Intercellular roles and location: intracellular